Pathway figure: Vasorin 3D structure: Cartoon representation of the structure model of Vasn predicted by RaptorX (http://raptorx.uchicago.edu/)
Paper: From Vascular Smooth Muscle Cells to Folliculogenesis: What About Vasorin?. Anne-Laure Bonnet, et al. Front Med (Lausanne). 2018;5:335. PMC6288187, F1
Automatic matches of the figure's words to Homo sapiens gene names (unchecked): VASN, ADAM10, ADAM17, SMAD4, SMAD2, SMAD3, NUMB

Caption: (A) Vasorin 3D structure: Cartoon representation of the structure model of Vasn predicted by RaptorX (http://raptorx.uchicago.edu/). It is represented in rainbow color from the N-terminus to the C-terminus, at the exception of the predicted signal peptide (http://www.cbs.dtu.dk/services/SignalP/) colored in purple. The transmembrane fragment predicted by TMHMM (http://www.cbs.dtu.dk/services/TMHMM/) is localized at its place on the schematic membrane. The different predicted domains are indicated along the structure. The intracellular carboxy-terminal peptide with unknown structure is represented with a dotted line (). (B) Vasorin major pathways: Vasn was first described as an inhibitor of TGF-β pathway: the metalloprotease ADAM 17 cleaves VASN and releases the soluble extracellular part of vasorin (sVASN). TGF-β binds to sVASN instead of TGFβRII. The hetero-tetrameric complex between TGF-β1 and−2 is not formed and the sequence of intra-cellular phosphorylation does not occur [adapted from ()]. A second pathway was recently discovered showing that Notch1 can be stabilized at the membrane by VASN, thus escaping Numb (an inhibitor of the activation of Notch signaling) mediated endocytosis and lysosomal degradation. This bonding allows both extracellular cleavage by ADAM 10/17 and intracellular cleavage by the gamma secretase to cleave Notch1 intracellular peptide NICD1, which translocates to the nucleus to form a transcription complex [adapted from ()].
